EC 1.14.19.59: tryptophan 6-halogenase

Class: Oxidoreductases (EC 1.-.-.-) > Acting on paired donors, with incorporation or reduction of molecular oxygen. The oxygen incorporated need not be derived from O2 (EC 1.14.-.-) > With oxidation of a pair of donors resulting in the reduction of molecular oxygen to two molecules of water (EC 1.14.19.-)
Reaction catalysed:
- L-tryptophan + FADH2 + chloride + O2 = 6-chloro-L-tryptophan + FAD + 2 H2O
- D-tryptophan + FADH2 + chloride + O2 = 6-chloro-D-tryptophan + FAD + 2 H2O
Rhea reactions: L-tryptophan + FADH2 + chloride + O2 = 6-chloro-L-tryptophan + FAD + 2 H2O (RHEA:55900); D-tryptophan + FADH2 + chloride + O2 = 6-chloro-D-tryptophan + FAD + 2 H2O (RHEA:56528)
Comments:
- The enzyme is a flavin-dependent halogenase that has been described from several bacterial species.
- It utilizes molecular oxygen to oxidize the FADH2 cofactor, giving C4a-hydroperoxyflavin, which then reacts with chloride to produce a hypochlorite ion.
- The latter reacts with an active site lysine to generate a chloramine, which chlorinates the substrate. Cf. EC 1.14.19.9 and EC 1.14.19.58.

Swiss-Prot proteins (2 in 2 organisms):
- Streptomyces albogriseolus: thaL (A1E280)
- Streptomyces toxytricini (Actinomyces toxytricini): sttH (E9P162)
